PWP1 (SGD:S000004186)
GO-CAM causal activity model. Organism: Saccharomyces cerevisiae S288C.

Annotated activities:
- PWP1 has no recorded molecular function [no data found: GO_REF:0000015]
- PWP1 acts in rRNA processing [mutant phenotype: PMID 15588312]
Other statements:
- PWP1 (located in cytoplasm) [high throughput direct assay: PMID 14562095]
- PWP1 (located in nucleolus) [high throughput direct assay: PMID 14562095]
- PWP1 (located in nucleus) [high throughput direct assay: PMID 14562095]